Regulon: rcnR regulon
Species: Escherichia coli K-12 MG1655
Database: CoryneRegNet 7
Regulator gene: b2105, DNA-binding transcriptional repressor RcnR

Repressed targets (3):
- rcnR (b2105), DNA-binding transcriptional repressor RcnR: site TACTGGGGGGTAGTA and TACTGGGGGGGAGTA, experimental (RegulonDB)
Operon starting at b2106
  - rcnB (b2107), periplasmic protein involved in Ni/Co export: experimental (RegulonDB)
  - rcnA (b2106), Ni(2(+))/Co(2(+)) exporter: site TACTACCCCCCAGTA and TACTCCCCCCCAGTA, experimental (RegulonDB)
